# EGO complex
Organism: Saccharomyces cerevisiae S288C
Complex Portal accession: CPX-3172

The EGO complex is localized to the vacuolar membranes and activates vacuolar membrane associated TORC1 in the presence of preferred nitrogen sources. It thereby has an important role in regulating cell growth and autophagy by relaying amino acid signals. Specifically, its subunit GTR1 becomes activated to a GTP-bound form in a downstream response to nutrient signals, causing EGO to interact with and activate TORC1. EGO is required for recovery from rapamycin-induced growth arrest and positively regulates microautophagy.

Properties: The EGO complex is composed of 5 subunits. MEH1 (Q02205) is N-myristoylated, which is believed to tether it to the vacuolar membrane. Localization of SLM4 (P38247) to the vacuolar membrane and it’s binding to MEH1 is facilitated by EGO2 (Q3E830). The formation of an intact complex is required for binding the heterodimer GTR1-GTR2 to SLM4, thus docking the Gtr1-Gtr2 GTPases to MEH1 at the vacuolar membrane. GTP-bound GTR1 (Q00582) and GDP-bound GTR2 (P53290) are required for activation of TORC1.

Gene Ontology: Ragulator complex (GO:0071986); positive regulation of TOR signaling (GO:0032008); fungal-type vacuole membrane (GO:0000329); lysosomal microautophagy (GO:0016237); GTP binding (GO:0005525); GTPase activity (GO:0003924)

Components:
- SLM4 (Protein SLM4, UniProt P38247), 1 copy
- GTR2 (GTP-binding protein GTR2, UniProt P53290)
- GTR1 (GTP-binding protein GTR1, UniProt Q00582)
- MEH1 (Protein MEH1, UniProt Q02205), 1 copy
- EGO2 (Protein EGO2, UniProt Q3E830), 1 copy

PDB structures: 4xpm, 6JWP, 3R7W
Evidence: physical interaction evidence used in manual assertion (ECO:0000353); wwpdb:6JWP
References: PMID 23242467, PMID 23123112, PMID 15989961, PMID 26206314